MNXR181587: alcohol dehydrogenase [NAD(P)+]

Reaction: NADH (MNXM10) + levopimaradienal (MNXM734867) = dehydroabietadienol (MNXM738350) + NAD(+) (MNXM8)
Not balanced or not checked.
Compounds:
- NADH (MNXM10; chebi:57945), C21H27N7O14P2, charge -2, SMILES NC(=O)C1=CN([C@@H]2O[C@H](COP(=O)([O-])OP(=O)([O-])OC[C@H]3O[C@@H](N4C=NC5=C4N=CN=C5N)[C@H](O)[C@@H]3O)[C@@H](O)[C@H]2O)C=CC1
- levopimaradienal (MNXM734867; metacycM:CPD-8707), C20H30O, charge 0, SMILES CC(C)C1=CC[C@H]2C(=C1)CCC1[C@]2(C)CCC[C@@]1(C)C=O
- dehydroabietadienol (MNXM738350; metacycM:CPD-8722), C20H30O, charge 0, SMILES CC(C)C1=CC=C2C(=C1)CCC1[C@](C)(CO)CCC[C@]21C
- NAD(+) (MNXM8; chebi:57540), C21H26N7O14P2, charge -1, SMILES NC(=O)C1=CC=C[N+]([C@@H]2O[C@H](COP(=O)([O-])OP(=O)([O-])OC[C@H]3O[C@@H](N4C=NC5=C4N=CN=C5N)[C@H](O)[C@@H]3O)[C@@H](O)[C@H]2O)=C1
EC numbers: 1.1.1.71 (alcohol dehydrogenase [NAD(P)(+)])

The same reaction in each source database:
- ModelSEED rxn36261 (alcohol dehydrogenase [NAD(P)+]; ALCOHOL-DEHYDROGENASE-NADP+-RXN.c.metaexp.CPD-8707_CPD-8722_NAD_NADH; alcohol dehydrogenase [NAD(P)]; alcohol:NAD(P)+ oxidoreductase; aldehyde reductase (NADPH/NADH); retinal reductase): NAD + H+ + dehydroabietadienol = NADH + levopimaradienal
